Gene cluster studied by experiment.
Organism: Dickeya dadantii
Genome: CP002038.1, 1781030-1785659
Loci: rafRAB
Evidence: microarray, qPCR
PMID: 19734309

Genes in order:

Dda3937_03030 (rafR), 1-1047 (+): transcription factor, LacI,DBD-SUPERFAMILY + 0036955
Dda3937_03029 (rafA), 1167-3296 (+): CAZyme, GH36
Dda3937_03028 (rafB), 3350-4630 (+): transporter, TC 2.A.1.5.4

Name of this entry: melibiose degradation locus of Dickeya dadantii (PUL0374).